MNXR182078: quinone reductase

Reaction: NADH + ubiquinone-7 + H(+) = ubiquinol-7 + NAD(+)
Mass and charge balanced.
EC numbers: 1.6.5.2 (NAD(P)H dehydrogenase (quinone)); 1.6.5.3 (Transferred entry: 7.1.1.2)

The same reaction in each source database:
- ModelSEED rxn36839 (quinone reductase; Complex I dehydrogenase; DT-diaphorase; NAD(P)H dehydrogenase; NAD(P)H dehydrogenase (quinone); NAD(P)H menadione reductase; NAD(P)H-quinone dehydrogenase; NAD(P)H-quinone oxidoreductase; NAD(P)H2 dehydrogenase (quinone); NAD(P)H: (quinone-acceptor)oxidoreductase; NAD(P)H: menadione oxidoreductase; NAD(P)H:(quinone-acceptor) oxidoreductase; NAD(P)H:quinone oxidoreductase; NADH dehydrogenase (ubiquinone); NADH-menadione reductase; NQO1; NQOR-RXN.c.metaexp.CPD-9717_CPD-9955_NAD_NADH; QR1; Type I dehydrogenase; Ubiquinone reductase; dehydrogenase, reduced nicotinamide adenine dinucleotide (phosphate, quinone); diaphorase; flavoprotein NAD(P)H-quinone reductase; menadione oxidoreductase; menadione reductase; naphthoquinone reductase; p-benzoquinone reductase; phylloquinone reductase; reduced NAD(P)H dehydrogenase; reduced nicotinamide-adenine dinucleotide (phosphate) dehydrogenase; viologen accepting pyridine nucleotide oxidoreductase; vitamin K reductase; vitamin-K reductase): NADH + H+ + coenzyme-Q7 = NAD + ubiquinol(7)
- ModelSEED rxn36917 (quinone reductase; Complex I dehydrogenase; DT-diaphorase; NAD(P)H dehydrogenase; NAD(P)H dehydrogenase (quinone); NAD(P)H menadione reductase; NAD(P)H-quinone dehydrogenase; NAD(P)H-quinone oxidoreductase; NAD(P)H2 dehydrogenase (quinone); NAD(P)H: (quinone-acceptor)oxidoreductase; NAD(P)H: menadione oxidoreductase; NAD(P)H:(quinone-acceptor) oxidoreductase; NAD(P)H:quinone oxidoreductase; NADH dehydrogenase (ubiquinone); NADH-menadione reductase; NQO1; NQOR-RXN.d.metaexp.CPD-9717_CPD-9955_NAD_NADH; QR1; Type I dehydrogenase; Ubiquinone reductase; dehydrogenase, reduced nicotinamide adenine dinucleotide (phosphate, quinone); diaphorase; flavoprotein NAD(P)H-quinone reductase; menadione oxidoreductase; menadione reductase; naphthoquinone reductase; p-benzoquinone reductase; phylloquinone reductase; reduced NAD(P)H dehydrogenase; reduced nicotinamide-adenine dinucleotide (phosphate) dehydrogenase; viologen accepting pyridine nucleotide oxidoreductase; vitamin K reductase; vitamin-K reductase): NADH + H+ + coenzyme-Q7 = NAD + ubiquinol(7)
- ModelSEED rxn38898 (Complex I dehydrogenase; DT-diaphorase; NAD(P)H dehydrogenase; NAD(P)H dehydrogenase (quinone); NAD(P)H menadione reductase; NAD(P)H-quinone dehydrogenase; NAD(P)H-quinone oxidoreductase; NAD(P)H2 dehydrogenase (quinone); NAD(P)H: (quinone-acceptor)oxidoreductase; NAD(P)H: menadione oxidoreductase; NAD(P)H:(quinone-acceptor) oxidoreductase; NAD(P)H:quinone oxidoreductase; NADH dehydrogenase (ubiquinone); NADH-DEHYDROG-A-RXN.m.chlamyexp.CPD-9717_CPD-9955; NADH-menadione reductase; NQO1; QR1; Type I dehydrogenase; Ubiquinone reductase; dehydrogenase, reduced nicotinamide adenine dinucleotide (phosphate, quinone); diaphorase; flavoprotein NAD(P)H-quinone reductase; menadione oxidoreductase; menadione reductase; naphthoquinone reductase; p-benzoquinone reductase; phylloquinone reductase; quinone reductase; reduced NAD(P)H dehydrogenase; reduced nicotinamide-adenine dinucleotide (phosphate) dehydrogenase; viologen accepting pyridine nucleotide oxidoreductase; vitamin K reductase; vitamin-K reductase): NADH + H+ + coenzyme-Q7 = NAD + ubiquinol(7)
- ModelSEED rxn38899 (Complex I dehydrogenase; DT-diaphorase; NAD(P)H dehydrogenase; NAD(P)H dehydrogenase (quinone); NAD(P)H menadione reductase; NAD(P)H-quinone dehydrogenase; NAD(P)H-quinone oxidoreductase; NAD(P)H2 dehydrogenase (quinone); NAD(P)H: (quinone-acceptor)oxidoreductase; NAD(P)H: menadione oxidoreductase; NAD(P)H:(quinone-acceptor) oxidoreductase; NAD(P)H:quinone oxidoreductase; NADH dehydrogenase (ubiquinone); NADH-DEHYDROG-A-RXN.w.chlamyexp.CPD-9717_CPD-9955; NADH-menadione reductase; NQO1; QR1; Type I dehydrogenase; Ubiquinone reductase; dehydrogenase, reduced nicotinamide adenine dinucleotide (phosphate, quinone); diaphorase; flavoprotein NAD(P)H-quinone reductase; menadione oxidoreductase; menadione reductase; naphthoquinone reductase; p-benzoquinone reductase; phylloquinone reductase; quinone reductase; reduced NAD(P)H dehydrogenase; reduced nicotinamide-adenine dinucleotide (phosphate) dehydrogenase; viologen accepting pyridine nucleotide oxidoreductase; vitamin K reductase; vitamin-K reductase): NADH + H+ + coenzyme-Q7 = NAD + ubiquinol(7)
